Pathway figure: Transcriptional regulation of thrombin-induced endothelial cell VEGF induction
Paper: Transcriptional Regulation of Thrombin-Induced Endothelial VEGF Induction and Proangiogenic Response. Rusan Catar, et al. Cells. 2021 Apr;10(4):910. PMC8071415, F1
Text mining of the figure suggests these Mus musculus genes: Ecs, Tfpi, lla, Par1

Caption: Transcriptional regulation of thrombin-induced endothelial cell VEGF induction. (A) Vessel injury and thrombin formation promote a proangiogenic response in ECs. While resting vascular ECs form a protective anticoagulant lining that prevents uncontrolled blood activation at the blood–endothelial interface [], different types of pathological conditions can promote activation of vascular ECs, leading to thrombin and clot formation. Thromboinflammation may be triggered upon disruption of the protective endothelial interface, thereby allowing the detrimental contact of blood with subendothelial highly procoagulant tissue factor (TF/CD142), which can induce the extrinsic TF pathway of coagulation. In addition, the intrinsic contact activation pathway of coagulation may be activated through multiple triggers. Activation of either coagulation pathway leads to conversion of prothrombin to thrombin and fibrinogen to fibrin, with thrombin being able to stimulate EC activation and release of VEGF with concomitant EC proliferation and repair. (B) Molecular mechanisms underlying endothelial angiogenic response to thrombin. ECs can be activated by various stimuli (e.g., vascular injury, thromboinflammation, and thrombin release), which can promote EC proliferation and repair (e.g., VEGF-stimulated angiogenesis). We here identified that these events are mediated through a signaling cascade involving PAR-1, ERK, and AP-1 signaling, with concomitant VEGF promoter engagement (Position −267 to −53 nucleotides from the VEGF gene), VEGF mRNA synthesis, and VEGF protein secretion.
